6-Keto-PGF1a (cpd03550) in ModelSEED biochemistry

formula C20H33O6, charge -1, mass 369.0; SMILES CCCCC[C@H](O)/C=C/[C@@H]1[C@@H](CC(=O)CCCCC(=O)[O-])[C@@H](O)C[C@H]1O; InChIKey KFGOFTHODYBSGM-ZUNNJUQCSA-M

Synonyms: (13E,15S)-9a,11a,15-trihydroxy-6-oxoprost-13-en-1-oate; 6-Keto-PGF1alpha; 6-Keto-prostaglandin F1a; 6-Keto-prostaglandin F1alpha; 6-keto-PGF1alpha; 6-keto-prostaglandin F1a; 6-keto-prostaglandin F1alpha; 6-ketoprostaglandin F1alpha

KEGG C05961; MetaCyc CPD-24635

Consumed in:
- 6-Keto-PGF1a => H2O + PGI2 (rxn02514)
- 6-Keto-PGF1a + A <=> 6-Keto-PGE1 + AH2 (rxn06841)
- NADP + 6-Keto-PGF1a <=> NADPH + H+ + 6-Keto-PGE1 (rxn59500)